EC 3.2.1.116: glucan 1,4-alpha-maltotriohydrolase

Other names: exo-maltotriohydrolase
Class: Hydrolases (EC 3.-.-.-) > Glycosylases (EC 3.2.-.-) > Glycosidases, i.e. enzymes hydrolyzing O- and S-glycosyl compounds (EC 3.2.1.-)
Reaction catalysed:
- Hydrolysis of (1->4)-alpha-D-glucosidic linkages in amylaceous polysaccharides, to remove successive maltotriose residues from the non-reducing chain ends
Comments:
- cf. EC 3.2.1.2, EC 3.2.1.60 and EC 3.2.1.98.
- The products of all these enzymes have the alpha-configuration.
